Organism: Buchnera aphidicola subsp. Acyrthosiphon pisum (strain APS) (Acyrthosiphon pisum symbiotic bacterium)

Member: Bifunctional protein GlmU, gene glmU (BU027), UniProt P57139, EC 2.7.7.23, 2.3.1.157
  alpha-D-glucosamine 1-phosphate + acetyl-CoA = N-acetyl-alpha-D-glucosamine 1-phosphate + CoA + H(+) [RHEA:13725]
  N-acetyl-alpha-D-glucosamine 1-phosphate + UTP + H(+) = UDP-N-acetyl-alpha-D-glucosamine + diphosphate [RHEA:13509]
  Cofactors: Mg(2+)
  Location: Cytoplasm
  Function: Catalyzes the last two sequential reactions in the de novo biosynthetic pathway for UDP-N-acetylglucosamine (UDP-GlcNAc). The C-terminal domain catalyzes the transfer of acetyl group from acetyl coenzyme A to glucosamine-1-phosphate (GlcN-1-P) to produce N-acetylglucosamine-1-phosphate (GlcNAc-1-P), which is converted into UDP-GlcNAc by the transfer of uridine 5-monophosphate (from uridine 5-triphosphate), a reaction catalyzed by the N-terminal domain.
  Evidence for the pathway: by sequence model

Pathway: LPS lipid A biosynthesis (bacterial outer membrane biogenesis) in Buchnera aphidicola subsp. Acyrthosiphon pisum (strain APS) (Acyrthosiphon pisum symbiotic bacterium).
